PPA1 (Homo sapiens): relations recorded in Comparative Toxicogenomics Database
Pathway Commons computed the links between genes from records about chemicals. Many just mean that two genes share a chemical or a treatment in the cited papers.

PPA1 controls consumption of sodium phosphate [PMID 10733883].
PPA1 has its expression controlled by NOG [PMID 27188386].
PPA1 has its state changed by AQP7 [PMID 11972053, 32406909]; AQP9 [PMID 11972053, 19341753, 32406909]; AS3MT [PMID 28537708, 32406909]; CTSL [PMID 23968587, 32406909]; GSTO1 [PMID 16930657, 32406909]; OGA; PNP [PMID 12928150, 19248796, 32406909]; SLCO1B1 [PMID 16479312, 32406909].
PPA1 is affected by 2,2',4,4'-Tetrabromodiphenyl ether [PMID 31675489]; Cuprizon [PMID 34122009]; Lactic Acid [PMID 30851411]; all-trans-retinoic acid [PMID 23724009, 33167477]; arsenite(3-) [PMID 32406909]; azoxystrobin [PMID 33512557]; beauvericin [PMID 32407736]; benzatropine [PMID 34122009]; bisphenol A [PMID 29275510, 30816183, 32528016, 34947998]; bufalin [PMID 23091618]; cannabidiol [PMID 34122009]; chloropicrin [PMID 26352163]; cisplatin [PMID 27392435]; clozapine [PMID 34122009]; copper(II) sulfate [PMID 19549813]; dexamethasone [PMID 25047013]; dicrotophos [PMID 28302478]; diethylstilbestrol [PMID 36621641]; dorsomorphin [PMID 27188386]; enniatin [PMID 32407736]; enzyme inhibitor [PMID 23301498]; haloperidol [PMID 34122009]; ivermectin [PMID 32959892]; microcystin RR [PMID 19111056]; paracetamol [PMID 22230336].
PPA1 is affected by perfluorooctane-1-sulfonic acid [PMID 36864359]; phenobarbital [PMID 35881160]; picoxystrobin [PMID 33512557]; rotenone [PMID 33512557]; valproic acid [PMID 23179753, 26272509, 27188386].
PPA1 is in a complex with G3BP1.